L-methionine biosynthesis via de novo pathway in Nitrosomonas europaea (strain ATCC 19718 / CIP 103999 / KCTC 2705 / NBRC 14298)

Class: Amino-acid biosynthesis

Sub-pathway: L-methionine from L-homocysteine (MetE route)
Step 1 of 1: 5-methyltetrahydropteroyltriglutamate--homocysteine methyltransferase, gene metE (NE1436), UniProt Q82UP6, EC 2.1.1.14
  5-methyltetrahydropteroyltri-L-glutamate + L-homocysteine = tetrahydropteroyltri-L-glutamate + L-methionine [RHEA:21196]
  Cofactors: Zn(2+)
  Function: Catalyzes the transfer of a methyl group from 5-methyltetrahydrofolate to homocysteine resulting in methionine formation.
  Evidence for the pathway: by sequence model

Sub-pathway: O-succinyl-L-homoserine from L-homoserine
Step 1 of 1: Homoserine O-succinyltransferase, gene metXS (NE2186), UniProt Q81ZZ5, EC 2.3.1.46
  L-homoserine + succinyl-CoA = O-succinyl-L-homoserine + CoA [RHEA:22008]
  Location: Cytoplasm
  Evidence for the pathway: by sequence model
